Pathway: tetrahydrofolate interconversion
Organism: Streptococcus pyogenes serotype M5 (strain Manfredo)

Class: One-carbon metabolism

Member: Formate--tetrahydrofolate ligase 1, gene fhs1 (SpyM50871), UniProt A2REC4, EC 6.3.4.3
  (6S)-5,6,7,8-tetrahydrofolate + formate + ATP = (6R)-10-formyltetrahydrofolate + ADP + phosphate [RHEA:20221]
  Evidence for the pathway: by sequence model
Member: Formate--tetrahydrofolate ligase 2, gene fhs2 (SpyM51732), UniProt A2RGS2, EC 6.3.4.3
  (6S)-5,6,7,8-tetrahydrofolate + formate + ATP = (6R)-10-formyltetrahydrofolate + ADP + phosphate [RHEA:20221]
  Evidence for the pathway: by sequence model
Member: Bifunctional protein FolD, gene folD (SpyM50619), UniProt A2RDM9, EC 1.5.1.5, 3.5.4.9
  (6R)-5,10-methylene-5,6,7,8-tetrahydrofolate + NADP(+) = (6R)-5,10-methenyltetrahydrofolate + NADPH [RHEA:22812]
  (6R)-5,10-methenyltetrahydrofolate + H2O = (6R)-10-formyltetrahydrofolate + H(+) [RHEA:23700]
  Evidence for the pathway: by sequence model
Member: Serine hydroxymethyltransferase, gene glyA (SpyM50923), UniProt A2REH5, EC 2.1.2.1
  (6R)-5,10-methylene-5,6,7,8-tetrahydrofolate + glycine + H2O = (6S)-5,6,7,8-tetrahydrofolate + L-serine [RHEA:15481]
  Cofactors: pyridoxal 5'-phosphate
  Location: Cytoplasm
  Evidence for the pathway: by sequence model
